SynGO synapse annotation of Atp6v1c1
GO-CAM causal activity model. Organism: Rattus norvegicus.
Rationale: This annotation is part of a systematic annotation of all synaptic vesicle V-ATPases. Rationale: The luminal V-ATPase is known to be present in the membrane of synaptic vesicles where it drives the import of neurotransmitter molecules via a range of antiporter protein complexes (PMID:28383767). The mammalian V-ATPases consists of a peripheral V1 domain and an integral V0 domain (PMID: 16524922). Two-step differential centrifugation and a high-affinity effector protein SidK was used to purify mammalian V-ATPase subunit homologs from synaptic vesicles of rat brain. SDS-PAGE was used to isolate V-ATPase subunits (Fig1B and S1A) and was subjected to mass spectrometry for subunit identification (Fig1C and S1B). Cryogenic Electron Microscopy was used to yield 3D atomic maps of the V-ATPase V1 (Fig 1D, 2A, S5 and S7) and V0 subunits (Fig3A) and demonstrates that ATP6V1C1 is part of the V1 domain of mammalian V-ATPase. - Based on the constructed 3D cryogenic electron microscopic model , the "extrinsic component of ... membrane" term was chosen.. Experimental description: Membranes enriched for synaptic vesicles were collected from adult Norwegian rat brains. SidK1-278-3xFLAG solution applied to agarose beads and centrifuged. The flow through was then subjected to SDS-PAGE, mass spectropmetry and cryoEM.

Annotated activities:
1. activity of Atp6v1c1 [cell fractionation, electron microscopy, mass spectrometry, qualitative western immunoblotting: PMID 32165585]
   occurs in: extrinsic component of synaptic vesicle membrane [PMID 32165585]

Gene products: Atp6v1c1